Organism: Borrelia garinii subsp. bavariensis (strain ATCC BAA-2496 / DSM 23469 / PBi) (Borreliella bavariensis)

Sub-pathway: AMP from ADP
Step 1 of 1: Adenylate kinase, gene adk (BG0420), UniProt Q661K1, EC 2.7.4.3
  AMP + ATP = 2 ADP [RHEA:12973]
  Location: Cytoplasm
  Evidence for the pathway: by sequence model

Sub-pathway: AMP from adenine
Step 1 of 1: Adenine phosphoribosyltransferase, gene apt (BG0801), UniProt Q65ZZ7, EC 2.4.2.7
  AMP + diphosphate = 5-phospho-alpha-D-ribose 1-diphosphate + adenine [RHEA:16609]
  Location: Cytoplasm
  Function: Catalyzes a salvage reaction resulting in the formation of AMP, that is energically less costly than de novo synthesis.
  Evidence for the pathway: by sequence model

Pathway: AMP biosynthesis via salvage pathway (purine metabolism) in Borrelia garinii subsp. bavariensis (strain ATCC BAA-2496 / DSM 23469 / PBi) (Borreliella bavariensis).
